MNXR193646: reaction in the MetaNetX namespace

Reaction: 2 FADH2 (MNXM1105762) + 2-(4,5-dichloro-1H-pyrrole-2-carbonyl)phenol (MNXM1132723) + 6 H(+) (MNXM1) + 2 O2 (MNXM735438) + 2 chloride (MNXM735978) = Pyrrolomycin C (MNXM1132714) + 2 FAD (MNXM1364149) + 4 H2O (WATER)
Mass and charge balanced.
Compounds:
- FADH2 (MNXM1105762; chebi:58307), C27H33N9O15P2, charge -2, SMILES CC1=CC2=C(C=C1C)N(C[C@H](O)[C@H](O)[C@H](O)COP(=O)([O-])OP(=O)([O-])OC[C@H]1O[C@@H](N3C=NC4=C3N=CN=C4N)[C@H](O)[C@@H]1O)C1=C(N2)C(=O)NC(=O)N1
- 2-(4,5-dichloro-1H-pyrrole-2-carbonyl)phenol (MNXM1132723; metacycM:CPD-24077), C11H7Cl2NO2, charge 0, SMILES O=C(C1=CC(Cl)=C(Cl)N1)C1=C(O)C=CC=C1
- H(+) (MNXM1; mnx:PROTON), H, charge 1, SMILES [H+]
- O2 (MNXM735438; chebi:15379), O2, charge 0, SMILES O=O
- chloride (MNXM735978; chebi:17996), Cl, charge -1, SMILES [Cl-]
- Pyrrolomycin C (MNXM1132714; chebi:210117), C11H5Cl4NO2, charge 0, SMILES O=C(C1=CC(Cl)=C(Cl)N1)C1=CC(Cl)=CC(Cl)=C1O
- FAD (MNXM1364149; chebi:57692), C27H33N9O15P2, charge 0, SMILES CC1=CC2=C(C=C1C)N(C[C@H](O)[C@H](O)[C@H](O)COP(=O)(O)OP(=O)(O)OC[C@H]1O[C@@H](N3C=NC4=C3N=CN=C4N)[C@H](O)[C@@H]1O)C1=NC(=O)NC(=O)C1=N2
- H2O (WATER; mnx:WATER), H2O, charge 0, SMILES [H]O[H]
EC numbers: 1.14.19

The same reaction in each source database:
- MetaCyc RXN-22086: 2-(4,5-dichloro-1H-pyrrole-2-carbonyl)phenol + 2 chloride + 2 FADH2 + 2 dioxygen => pyrrolomycin C + 2 FAD + 4 H2O
